Reaction: sn-glycerol 3-phosphate [side 1] + phosphate [side 2] = sn-glycerol 3-phosphate [side 2] + phosphate [side 1]
Mass and charge balanced. Transport between compartments.

The same reaction in each source database:
- BiGG: Glycerol 3-phosphate [cytosol] + Phosphate [extracellular] = Phosphate [cytosol] + Glycerol 3-phosphate [extracellular]
- BiGG: Glycerol 3-phosphate [cytosol] + Phosphate [periplasm] = Phosphate [cytosol] + Glycerol 3-phosphate [periplasm]
- BiGG: Phosphate [cytosol] + Glycerol 3-phosphate [mitochondrion] = Glycerol 3-phosphate [cytosol] + Phosphate [mitochondrion]
- MetaCyc: phosphate [inside] + sn-glycerol 3-phosphate [outside] <=> phosphate [outside] + sn-glycerol 3-phosphate [inside]
- Rhea: sn-glycerol 3-phosphate(in) + phosphate(out) = sn-glycerol 3-phosphate(out) + phosphate(in)
- ModelSEED: Phosphate [inside] + Glycerol-3-phosphate [outside] = Phosphate [outside] + Glycerol-3-phosphate [inside]
- VMH: hydrogenphosphate [mitochondrion] + Glycerol 3-phosphate [cytosol] => hydrogenphosphate [cytosol] + Glycerol 3-phosphate [mitochondrion]

Names: Glycerol-3-phosphate : phosphate antiporter; Glycerol-3-phosphate : phosphate antiporter (periplasm); Major Facilitator(MFS); glycerol-3-phosphate:phosphate antiport; TRANS-RXN-22.cp; GLYC3Pt6
EC numbers: 2.A.1.4.7
Source identifiers: BiGG GLYC3Pt6, BiGG GLYC3Pt6pp, BiGG r2472, MetaCyc TRANS-RXN-22, Rhea 29015, ModelSEED rxn08642, ModelSEED rxn10165, VMH r2472
MetaNetX MNXR100321
